# Uniparental disomy, paternal, chromosome 14
Organism: Homo sapiens
Source: DisGeNet, disease

Members (2):
- DLK1, RTL1